Organism: Homo sapiens
Source: miRTarBase
Content: experimentally tested microRNA to target interactions; genes are those of the organism named

Weak evidence from HITS-CLIP, PMID 19536157 (2):
C1RL, HNF4A

Weak evidence from HITS-CLIP, PMID 21572407 (1):
- NWD1 (NACHT and WD repeat domain containing 1)

Weak evidence from HITS-CLIP, PMID 23313552 (6):
- PCGF5 (polycomb group ring finger 5)
- CD55 (CD55 molecule (Cromer blood group))
- NR4A3 (nuclear receptor subfamily 4 group A member 3)
- VMA12 (vacuolar ATPase assembly factor VMA12)
- ZNF208 (zinc finger protein 208)
- TRPM7 (transient receptor potential cation channel subfamily M member 7)

Weak evidence from HITS-CLIP, PMID 23824327 (33):
- DUSP1 (dual specificity phosphatase 1)
- IPO9 (importin 9)
- PRDM10 (PR/SET domain 10)
- SEC14L4 (SEC14 like lipid binding 4)
- ETS1 (ETS proto-oncogene 1, transcription factor)
- NDUFB5 (NADH:ubiquinone oxidoreductase subunit B5)
- MMUT (methylmalonyl-CoA mutase)
- FNBP1L (formin binding protein 1 like)
- SOX4 (SRY-box transcription factor 4)
- PAK5 (p21 (RAC1) activated kinase 5)
- MARCHF3 (membrane associated ring-CH-type finger 3)
- GPR26 (G protein-coupled receptor 26)
- BAG4 (BAG cochaperone 4)
- CEP57L1 (centrosomal protein 57 like 1)
- ST8SIA4 (ST8 alpha-N-acetyl-neuraminide alpha-2,8-sialyltransferase 4)
- NOL4 (nucleolar protein 4)
- NGDN (neuroguidin)
- EBF1 (EBF transcription factor 1)
- CD44 (CD44 molecule (IN blood group))
- ZNF786 (zinc finger protein 786)
- RDH11 (retinol dehydrogenase 11)
- MICAL2 (microtubule associated monooxygenase, calponin and LIM domain containing 2)
- ZNF274 (zinc finger protein 274)
- RBMXL1 (RBMX like 1)
- RRAGC (Ras related GTP binding C)
- PPDPF (pancreatic progenitor cell differentiation and proliferation factor)
- TIMM8B (translocase of inner mitochondrial membrane 8 homolog B)
- BICC1 (BicC family RNA binding protein 1)
- MVK (mevalonate kinase)
- ADD3 (adducin 3)
- TRPS1 (transcriptional repressor GATA binding 1)
- RFX1 (regulatory factor X1)
- SERPINA3 (serpin family A member 3)

Weak evidence from HITS-CLIP, PMID 27418678 (4):
ERVMER34-1 PAQR8 SP110 TMEM233

Weak evidence from PAR-CLIP, HITS-CLIP, PMID 21572407 (1):
- DBN1 (drebrin 1)

Weak evidence from PAR-CLIP, PMID 20371350 (7):
BRPF3, HSPA13, LRRC58, PDE3A, PRKAG1, SCP2, ZNF28

Weak evidence from PAR-CLIP, PMID 21572407 (4):
VLDLR, PPP1CB, ZNF138, PDCD10

Weak evidence from PAR-CLIP, PMID 22012620 (9):
- PRPF40A (pre-mRNA processing factor 40A)
- ZNF253 (zinc finger protein 253)
- AFF4 (ALF transcription elongation factor 4)
- GGCX (gamma-glutamyl carboxylase)
- ADCY7 (adenylate cyclase 7)
- YES1 (YES proto-oncogene 1, Src family tyrosine kinase)
- SPRY4 (sprouty RTK signaling antagonist 4)
- TCN2 (transcobalamin 2)
- SDR16C5 (short chain dehydrogenase/reductase family 16C member 5)

Weak evidence from PAR-CLIP, PMID 22100165 (9):
- DDX19A (DEAD-box helicase 19A)
- USP14 (ubiquitin specific peptidase 14)
- MOB3B (MOB kinase activator 3B)
- STX7 (syntaxin 7)
- RNASEL (ribonuclease L)
- ZNF91 (zinc finger protein 91)
- IFFO2 (intermediate filament family orphan 2)
- PSTK (phosphoseryl-tRNA kinase)
- DPY19L1 (dpy-19 like C-mannosyltransferase 1)

Weak evidence from PAR-CLIP, PMID 22291592 (6):
- CLMN (calmin)
- KIF6 (kinesin family member 6)
- LINC03040 (long independently transcribed non-coding RNA 3040)
- PITPNM3 (PITPNM family member 3)
- SNAP25 (synaptosome associated protein 25)
- ZNF546 (zinc finger protein 546)

Weak evidence from PAR-CLIP, PMID 23446348 (10):
ZNF366, CD38, GDPD1, NOM1, ACTG1, ABCG8, NTRK3, CHRM3, KLHL15, SBNO1

Weak evidence from PAR-CLIP, PMID 23592263 (9):
ARF1, CTNND1, EEF1A1, GTF2A1, MDM2, NACC1, RAB6C, SNRPE, VMP1

Weak evidence from PAR-CLIP, PMID 23708386 (2):
- FXR1 (FMR1 autosomal homolog 1)
- ZNF99 (zinc finger protein 99)

Weak evidence from PAR-CLIP, PMID 24398324 (4):
DENND4C, SVOP, CTBP1, MAPK6

Weak evidence from PAR-CLIP, PMID 27292025 (2):
- PLEKHG2 (pleckstrin homology and RhoGEF domain containing G2)
- SALL1 (spalt like transcription factor 1)

microRNA: hsa-miR-4776-3p
